Category: class a rhodopsin protein chemokine
Organism: Homo sapiens
Source: GPCRdb, functional category of intercellular communication
Parent category: receptor

Members (23):
- ACKR1, ACKR2, ACKR3, ACKR4, CCR1, CCR10, CCR2, CCR3, CCR4, CCR5, CCR6, CCR7, CCR8, CCR9, CCRL2, CX3CR1, CXCR1, CXCR2, CXCR3, CXCR4, CXCR5, CXCR6, XCR1